Ligand: E209
Type: synthetic organic

Targets:
1.  (pIC50 8.5; plasmodium falciparum 7g8; [3H]-hypoxanthine incorporation; PMID 28537265)
2.  (pIC50 7.8; plasmodium falciparum; determined by the reduction in oocyst mean intensity. A corresponding ~60 and 90% transmission blocking activity (defined as the percentage of mosquitoes with no observed oocysts) was determined at 100nM and 1µM, respectively; PMID 28537265)
3.  (pIC50 8.3; plasmodium falciparum nf54; [3H]-hypoxanthine incorporation; PMID 28537265)
4.  (pIC50 8.4; plasmodium falciparum k1; [3H]-hypoxanthine incorporation; PMID 28537265)
5.  (pIC50 8.4; plasmodium falciparum hb3; [3H]-hypoxanthine incorporation; PMID 28537265)
6.  (pIC50 8.1; plasmodium falciparum tm90c2b; [3H]-hypoxanthine incorporation; PMID 28537265)
7.  (pIC50 8.3; plasmodium falciparum 3d7; [3H]-hypoxanthine incorporation; PMID 28537265)
8.  (pIC50 8.1; plasmodium falciparum dd2; [3H]-hypoxanthine incorporation; PMID 28537265)
9.  (pIC50 8.4; plasmodium falciparum v1/s; [3H]-hypoxanthine incorporation; PMID 28537265)
10.  (pIC50 8.1; plasmodium falciparum d6; [3H]-hypoxanthine incorporation; PMID 28537265)